Organism: Homo sapiens
Source: CORUM
Cell line: HeLa cells
Purification: western blot; fluorescence microscopy; Identification by mass spectrometry
Reference: PMID 26496610

Subunits (2):
- NEK9 (NIMA related kinase 9): Serine/threonine-protein kinase Nek9
- TUBB4B (tubulin beta 4B class IVb): Tubulin beta-4B chain

Complex: NEK9-TUBB4B complex
The serine/threonine-protein kinase Nek9 (also known as Nercc1), a member of the NIMA (never in mitosis A) family of protein kinases, regulates spindle formation, chromosome alignment and segregation in mitosis (PMID: 23159858). Nek9 was found to interact with the beta-tubulin TUBB4B (PMID: 26496610).
Synonyms: NERCC1-TUBB4B complex
Functions: protein serine/threonine kinase activity; beta-tubulin binding; protein serine/threonine kinase binding
